Caption: Metabolic pathways and the respiratory chain of Escherichia coli, including the central aerobic pathway, ubiquinone synthesis pathway, and introduced synthetic pathways. idi, IPP isomerase; ispA, geranyl/farnesyl diphosphate synthase; ispB, octaprenyl diphosphate synthase; ubiA, 4-hydroxybenzoate octaprenyltransferase; ubiD, decarboxylase catalyzing the decarboxylation of 4-hydroxy-3-octaprenyl-benzoate; ubiX, similar to ubiD, decarboxylase catalyzing the decarboxylation of 4-hydroxy-3-octaprenyl-benzoate; ubiE, C-methyltransferase; ubiG, O-methyltransferase; crtE, geranylgeranyl diphosphate synthase; crtB, phytoene synthase; crtI, phytoene desaturase; lepgt, geranyl diphosphate:4-hydroxybenzoate 3-geranyltransferase. IPP, isopentenyl diphosphate; DMAPP, dimethylallyl diphosphate; GPP, geranyl diphosphate; GGPP, geranylgeranyl diphosphate; 4-HB, 4-hydroxybenzoate; G-4-HB, geranyl-4-hydroxybenzoate.
Paper: Metabolic transistor strategy for controlling electron transfer chain activity in Escherichia coli. Hui Wu, et al. Metab Eng. ;28:159-168. PMC4355220, F1
Pathway figure: Metabolic pathways and the respiratory chain of Escherichia coli, including the central aerobic pathway, ubiquinone synthesis pathway, and introduced synthetic pathways
